Odam (MGI:MGI:1916842)
Organism: Mus musculus
Type: Gene Ontology causal activity model

Annotated activities:
- Odam has no recorded molecular function [no data found: GO_REF:0000015]
Other statements:
- Odam (located in cytoplasm (part of ameloblast)) [direct assay: PMID 22387195]
- Odam (located in cytoplasm (part of odontoblast)) [direct assay: PMID 22387195]
- Odam (located in cytoplasm (part of osteoblast)) [direct assay: PMID 22387195]
- Odam (located in extracellular region (part of ameloblast)) [direct assay: PMID 15234340]
- Odam (located in nucleus (part of ameloblast)) [direct assay: PMID 22387195]
- Odam (located in nucleus (part of odontoblast)) [direct assay: PMID 22387195]